# Ub:RING_E3
Type: complex
Organism: Homo sapiens
Identifier: SIGNOR-C519
Members: RING E3 ligase, Ubiquitin

Targets:
- Ub:RING_E3 (complex) up-regulates Protein_ubiquitination (phenotype) (indirect). PMID 34199813